Automatic matches of the figure's words to Homo sapiens gene names (unchecked): BACE1, OPA1, MFN1, RS1, PTEN, PDK1, GSK3B, MTOR

Caption: Role of insulin signaling in brain metabolic regulation: Physiological and pathological implications.Under physiological conditions, insulin binds to its receptor (IR), triggering autophosphorylation on tyrosine (Y) residues and activating receptor tyrosine kinase-mediated phosphorylation of its substrates, IRS1/2, at specific Y sites. In parallel, IR phosphorylates BVR-A, enabling it to function as a serine/threonine/tyrosine (S/T/Y). As part of a regulatory loop, BVR-A phosphorylates IRS1 on inhibitory S residues, preventing aberrant activation in response to insulin. This signaling cascade activates the PI3K-AKT pathway, which supports glucose uptake via GLUT translocation, cell survival and metabolism by inhibiting FOXO, protein synthesis and autophagy through mTOR activation, and glycogen metabolism and neuroprotection via GSK3β inhibition. Insulin also enhances glucose oxidation, fueling ATP production and maintaining MQC. Additionally, it regulates Aβ metabolism, protecting against AD and DS. Conversely, under pathological conditions such as BIR, this finely tuned signaling network is disrupted. IR signaling impairment leads to excessive IRS1 phosphorylation at inhibitory sites (S residues), preventing the PI3K-AKT activation and triggering detrimental downstream effects, including glucose uptake impairment, leading to reduced cellular energy availability; FOXO dysregulation, exacerbating oxidative distress and metabolic imbalance; mTOR hyper-activation, impairing autophagy and protein homeostasis; GSK3β over-activation, contributing to Tau hyperphosphorylation and neurodegeneration. Mitochondrial dysfunction further compounds these effects by reducing ATP synthesis, impairing MQC, and promoting structural and functional damage. This disruption in metabolic homeostasis weakens the brain’s ability to prevent Aβ accumulation, fostering neurodegenerative progression. Black arrows: activation of physiological processes involved in metabolism, mitochondrial function, and neuronal survival. Black lines: inhibition. Red arrows/lines: pathological alterations associated with BIR and neurodegenerative disease. Created with BioRender.com. AD: Alzheimer’s disease; AICD: amyloid precursor protein intracellular domain; AKT: protein kinase B; APP: amyloid precursor protein; ATP: adenosine triphosphate; Aβ: amyloid-beta; BACE1: beta-secretase 1; BVR-A: biliverdin reductase A; C99: C-terminal fragment of APP C99; CI–V: mitochondrial complexes I–V; Drp1: dynamin-related protein; DS: Down syndrome; FOXO: Forkhead box O; GLUT: glucose transporter; GSK3β: glycogen synthase kinase-3 beta; IR: insulin receptor; IRS1/2: insulin receptor substrate 1/2; Mfn1/2: mitofusin 1/2; MQC: mitochondrial quality control; mTOR: mechanistic target of rapamycin; Opa1: optic atrophy 1; P: phosphorylation; PDK1: pyruvate dehydrogenase kinase 1; PI3K: phosphatidyl inositol 3-kinase; PIP2: phosphatidylinositol 4,5-bisphosphate; PIP3: phosphatidylinositol (3,4,5)-trisphosphate; PTEN: phosphatase and tensin homolog; ROS: reactive oxygen species; S: serine residue; T: threonine residue; TCA cycle: tricarboxylic acid or krebs cycle; Y: tyrosine residue
Paper: Metabolic breakdown: Linking insulin resistance and mitochondrial dysfunction to neurodegeneration in Alzheimer’s disease. Simona Lanzillotta, et al. Neural Regen Res. 2026 Jun;21(6). PMC13211837, F1
Pathway figure: Insulin signaling in brain metabolic regulation: Physiological and pathological implications
